Osaterone acetate
KEGG compound C18375

[Properties]
* Formula: C22H27ClO5
* Exact mass: 406.1547
* Mol weight: 406.8998

[Classification]
* Animal drugs in Japan > 96  Agents affecting metabolism > 961  Hormone preparations (except agents for breeding and external use) > 9619  Other hormone preparations

[Comment]
* Same as: D11105

[Cross-references]
* CAS: 105149-00-6
* PubChem: 124489049
* ChEBI: 81713
